Lysine Metabolism in Escherichia coli O157:H7 str. EC4115
Subsystem of iECH74115_1262, a genome-scale metabolic model of Escherichia coli O157:H7 str. EC4115. It holds 3 reactions and 3 genes.

1. Piperideine dehydrogenase (PPRDNDH), EC 1.5.1
   2 H2O + NAD+ + Piperideine -> 5-Aminopentanoate + H+ + NADH  (cytosol)
   Genes: garR [ECH74115_4437]
   MetaNetX MNXR103138

2. Glutarate-semialdehyde:NAD+ oxidoreductase (OXPTNDH), EC 1.2.1.20
   H2O + NAD+ + 5-Oxopentanoate <-> Glutarate + 2 H+ + NADH  (cytosol)
   Genes: gabD [ECH74115_3903]
   Rhea 12065, 12064; KEGG R02401; MetaNetX MNXR102248

3. Glutaryl-CoA synthetase (GLCOAS), EC 6.2.1.6
   ATP + CoA + Glutarate -> ADP + Glutaryl-CoA mitochondria + Phosphate  (cytosol)
   Genes: sucD [ECH74115_0821]
   Rhea 14172, 14169; KEGG R02402; MetaNetX MNXR100212